cinnamoyl-CoA biosynthesis

Source: MetaCyc pathway diagram

Identifier: PWY-6457

Processes:
1. phe => ammonium + trans-cinnamate
   catalysed by: phenylalanine/tyrosine ammonia-lyase; PAL1; phenylalanine ammonia-lyase; EncP
2. ATP + coenzyme A + trans-cinnamate => (E)-cinnamoyl-CoA + diphosphate + AMP
   catalysed by: EncH; cinnamate:CoA ligase; cinnamate:CoA ligase [peroxisome] (needs or is activated by K+ [peroxisome], Mg2+ [peroxisome]) (inhibited by Cu2+ [peroxisome]); cinnamate:CoA ligase [peroxisome]
